MNXR116009: L-sorbose oxidase

Reaction: keto-L-sorbose + O2 = H2O2 + 5-dehydro-D-fructose
Mass and charge balanced.
EC numbers: 1.1.3.11 (L-sorbose oxidase)

The same reaction in each source database:
- MetaCyc L-SORBOSE-OXIDASE-RXN: keto-L-sorbose + dioxygen => 5-dehydro-D-fructose + hydrogen peroxide
- Rhea 17853: keto-L-sorbose + O2 = 5-dehydro-D-fructose + H2O2
- ModelSEED rxn40844: O2 + keto-L-sorbose = H2O2 + 5-Dehydro-D-fructose
